Relations of Homo sapiens UGT2A1 in HumanCyc, through Pathway Commons
Pathway Commons derived these pairs by rule from the database's reactions. Any PMIDs belong to those reactions, and may not test the pair.

UGT2A1 catalyses a step that precedes the step catalysed by GALNT1 [PMID 7592619, 8690719]; GALNT10; GALNT11; GALNT12; GALNT13; GALNT14; GALNT15; GALNT16; GALNT17; GALNT18; GALNT2; GALNT3; GALNT4; GALNT5; GALNT6; GALNT7; GALNT8; GALNT9; GALNTL6; OGT [PMID 2137449]; SELENOO [PMID 30270044].